Canonical and non-canonical Wnt signalling
Cancer Stem Cells in Pancreatic Ductal Adenocarcinoma. Roman Bubin, et al. Int J Mol Sci. 2023 Apr;24(8). PMC10138709, F3

Canonical and non-canonical Wnt signalling. In canonical Wnt pathway, the binding of Wnt ligand and Frizzled (Fzd) receptor results in a loss of phosphorylation of β-catenin. β-catenin then migrates to the cell nucleus to trigger gene transcription. As for non-canonical JNK-DVL signalling, the reaction with the Frizzled receptor activates DVL, which then initiates the activity of Rho and Rac. As a result, JNK signalling is triggered. In calcium-dependent signalling, the reaction between the ligand and receptor is followed by the activation of the G-protein, then by elevation of intracellular Ca2+ levels [59]. Figure replicated from [59] under Creative Commons license, provided at https://creativecommons.org/licenses/by/4.0/ (accessed on 29 January 2023). Changes have been made to the figure legend.

Possible Homo sapiens genes, matched automatically to the figure's text: CAT, APC, RHO, PSC, ATF2
